Enzyme: Prkd1
Species: Mus musculus
Database: iPTMnet
Note: the organism is that of the substrates

Substrates (phosphorylation sites) (1):
- Prkd1 (protein kinase D1): S748 (UniProt); S916 (UniProt); PMID 11410586, 10473617
